Pathway figure: Motor, epileptic, and developmental phenotypes in genetic disorders affecting G protein coupled receptors-cAMP signaling
Paper: Motor, epileptic, and developmental phenotypes in genetic disorders affecting G protein coupled receptors-cAMP signaling. Serena Galosi, et al. Front Neurol. 2022;13:886751. PMC9393484, F1
Text mining of the figure suggests these Homo sapiens genes: DRD2, GNAO1, PDE10A, ADCY5, DRD1, GNAL, HPCA

Caption: Simplified representation of DA-dependent GPCRs–cAMP signaling pathway in medium spiny neurons. Orange arrows represent activation signals, and blue arrows represent inhibitory signals. ATP is converted to AMP by adenyl-cyclase-5 (ADCY5), which is regulated by Gαo (GNAO1) and Gαolf (GNAL). Gß subunit (GNB1) and hippocalcin (HPCA) regulate the activity of potassium and calcium channels. The generated cAMP propagates downstream signaling via cAMP-binding proteins. cAMP is converted to AMP by phosphodiesterase activity (PDE10A, PDE2A).
